DIPK2B (Homo sapiens): relations recorded in Comparative Toxicogenomics Database
This database curates links between chemicals and genes. Its gene-to-gene pairs are inferred by rule, often only because both genes are linked to the same chemical, so the cited papers may not show a direct effect.

DIPK2B has its state changed by CXCL8 [PMID 25435355, 28238931]; HSPA1A [PMID 25435355, 31730894].
DIPK2B is affected by 4,4'-sulfonyldiphenol [PMID 31601247]; aflatoxin B1 [PMID 30157460]; benzo[a]pyrene [PMID 25435355, 27901495, 30157460]; bisphenol A [PMID 31601247]; cadmium atom [PMID 35301059]; doxorubicin [PMID 29803840]; fulvestrant [PMID 31601247]; silicon dioxide [PMID 23806026]; valproic acid [PMID 29154799].